# solute carrier family 7 (L-type amino acid transporter), member 7
KEGG ortholog K13867
Symbol: SLC7A7

Pathways:
Protein digestion and absorption (map04974)

Diseases:
Lysinuric protein intolerance (H00899)
Secondary hyperammonemia (H01400)

Functional classification:
KEGG Orthology (KO) > Brite Hierarchies > Protein families: signaling and cellular processes > Transporters
Transporters > Solute carrier family (SLC) > SLC7: Cationic amino acid transporter/glycoprotein-associated

Genes in model organisms:
Homo sapiens (human): SLC7A7
Mus musculus (house mouse): Slc7a7
Rattus norvegicus (rat): Slc7a7
Danio rerio (zebrafish): si:dkeyp-120h9.1, slc7a7

Cross-references:
TC: 2.A.3.8.7 2.A.3.8.22 2.A.3.8.29

References:
Torrents D et al. Identification and characterization of a membrane protein (y+L amino acid transporter-1) that associates with 4F2hc to encode the amino acid transport activity y+L. A candidate gene for lysinuric protein intolerance. J Biol Chem 273:32437-45 (1998) PMID:9829974
